# pspF regulon

Organism: Escherichia coli K-12 MG1655
Source: CoryneRegNet 7

Activated targets (6):
Operon starting at b1304
  - pspB (b1305), phage shock protein B: experimental (RegulonDB)
  - pspE (b1308), thiosulfate sulfurtransferase PspE: experimental (RegulonDB)
  - pspD (b1307), phage shock protein D: experimental (RegulonDB)
  - pspC (b1306), phage shock protein C: experimental (RegulonDB)
  - pspA (b1304), phage shock protein A: site GTGGCGAATTTCATCAT and TTAGCGAATTACACTAA, experimental (RegulonDB)
- pspG (b4050), phage shock protein G: site GTAGTCAAATTCACCAC, experimental (RegulonDB)

Repressed targets (1):
- pspF (b1303), DNA-binding transcriptional dual regulator PspF: site ATGATGAAATTCGCCAC and TTAGTGTAATTCGCTAA, experimental (RegulonDB)

Regulator gene: b1303, DNA-binding transcriptional dual regulator PspF
